2-Ethyltoluene
KEGG compound C14572
Also called: o-Methylethylbenzene; 1-Ethyl-2-methylbenzene

Properties
  Formula: C9H12
  Exact mass: 120.0939
  Mol weight: 120.19

Cross-references
  CAS: 611-14-3
  PubChem: 17395572
  ChEBI: 34276
  J-GLOBAL: J43.559G
